Sulfobromophthalein
Oryctolagus cuniculus, Comparative Toxicogenomics Database, MeSH D013448

Sulfobromophthalein results in decreased activity of protein:
- GSTM1 (PMID 7733673)

Interactions in context:
- Sulfobromophthalein inhibits the reaction [GSTM1 protein affects the metabolism of Dinitrochlorobenzene] (PMID 7733673)
